Reaction: S-Adenosyl-L-methionine + (S)-Norcoclaurine <-> S-Adenosyl-L-homocysteine + (S)-Coclaurine (SABIO-RK)
Pathways: Biosynthesis of secondary metabolites; Isoquinoline alkaloid biosynthesis; Metabolic pathways
KEGG Reaction: R05123